Organism: Streptomyces viridochromogenes (strain DSM 40736 / JCM 4977 / BCRC 1201 / Tue 494)

Sub-pathway: isocitrate from oxaloacetate
Step 2 of 2: Aconitate hydratase A, gene acnA, UniProt D9X0I3, EC 4.2.1.3
  citrate = D-threo-isocitrate [RHEA:10336] PMID:23116164, PMID:10559181
  citrate = cis-aconitate + H2O [RHEA:10228] PMID:23116164
  cis-aconitate + H2O = D-threo-isocitrate [RHEA:22144] PMID:23116164
  Cofactors: [4Fe-4S] cluster
  Function: Catalyzes the reversible isomerization of citrate to isocitrate via cis-aconitate in the tricarboxylic acid (TCA) cycle (PubMed:10559181, PubMed:23116164). Aconitase activity is important for the initiation of morphological and physiological differentiation of S.viridochromogenes (PubMed:10559181, PubMed:23116164). In addition, the apo form of AcnA (lacking the [4Fe-4S] cluster) functions as a RNA-binding regulatory protein, which binds to iron responsive elements (IREs) located on the untranslated region of certain mRNAs, including recA and ftsZ (PubMed:23116164). Binding to IRE-like structures probably alters the target mRNA stability and regulates the protein amount (PubMed:23116164). The apo form plays a regulatory role in oxidative stress response (PubMed:23116164, PubMed:24498397).
  Evidence for the pathway: curator inference (PMID:10559181)

Pathway: tricarboxylic acid cycle (carbohydrate metabolism) in Streptomyces viridochromogenes (strain DSM 40736 / JCM 4977 / BCRC 1201 / Tue 494).
